Organism: Homo sapiens
Source: DisGeNet, disease

Members (8):
1. AKT1S1, AQP1, AQP4, CASP3, HIF1A, P2RX7, SOD1, VEGFA

Category: Spinal Cord Contusion